Organism: Homo sapiens

Receptors in cell-cell communication lists:
- GABBR1 (Gamma-aminobutyric acid type B receptor subunit 1): listed by OmniPath ligrecextra; PMID 32871173, 30541966
- GABBR2 (Gamma-aminobutyric acid type B receptor subunit 2): listed by OmniPath ligrecextra; PMID 32871173, 30541966
- GABRA1+GABRB2: listed by OmniPath ligrecextra; PMID 23038269, 34417930
- GABRA1+GABRB2+GABRD: listed by OmniPath ligrecextra; PMID 23038269, 34417930
- GABRA1+GABRB2+GABRG2: listed by OmniPath ligrecextra; PMID 23038269, 34417930
- GABRA1+GABRB3: listed by OmniPath ligrecextra; PMID 23038269, 34417930
- GABRA1+GABRB3+GABRG2: listed by OmniPath ligrecextra; PMID 23038269, 34417930
- GABRA2+GABRB3+GABRG2: listed by OmniPath ligrecextra; PMID 23038269, 34417930
- GABRA3+GABRB3+GABRE: listed by OmniPath ligrecextra; PMID 23038269, 34417930
- GABRA3+GABRB3+GABRG2: listed by OmniPath ligrecextra; PMID 23038269, 34417930
- GABRA3+GABRB3+GABRQ: listed by OmniPath ligrecextra; PMID 23038269, 34417930
- GABRA4+GABRB2+GABRD: listed by OmniPath ligrecextra; PMID 23038269, 34417930
- GABRA4+GABRB3+GABRD: listed by OmniPath ligrecextra; PMID 23038269, 34417930
- GABRA4+GABRB3+GABRG2: listed by OmniPath ligrecextra; PMID 23038269, 34417930
- GABRA5+GABRB3+GABRG2: listed by OmniPath ligrecextra; PMID 23038269, 34417930
- GABRA6+GABRB3+GABRD: listed by OmniPath ligrecextra; PMID 23038269, 34417930
- GABRA6+GABRB3+GABRG2: listed by OmniPath ligrecextra; PMID 23038269, 34417930

Ligand: GAD1+SLC6A12